Reaction: NADH + 3 Hydroxyphenylacetic acid + O2 = 3,4-dihydroxyphenylacetate + NAD(+) + H2O
Not balanced or not checked.
Compounds:
- NADH (MNXM10; chebi:57945), C21H27N7O14P2, charge -2, SMILES NC(=O)C1=CN([C@@H]2O[C@H](COP(=O)([O-])OP(=O)([O-])OC[C@H]3O[C@@H](N4C=NC5=C4N=CN=C5N)[C@H](O)[C@@H]3O)[C@@H](O)[C@H]2O)C=CC1
- 3 Hydroxyphenylacetic acid (MNXM1363627; biggM:3hoxpac)
- O2 (MNXM735438; chebi:15379), O2, charge 0, SMILES O=O
- 3,4-dihydroxyphenylacetate (MNXM645; chebi:17612), C8H7O4, charge -1, SMILES O=C([O-])CC1=CC=C(O)C(O)=C1
- NAD(+) (MNXM8; chebi:57540), C21H26N7O14P2, charge -1, SMILES NC(=O)C1=CC=C[N+]([C@@H]2O[C@H](COP(=O)([O-])OP(=O)([O-])OC[C@H]3O[C@@H](N4C=NC5=C4N=CN=C5N)[C@H](O)[C@@H]3O)[C@@H](O)[C@H]2O)=C1
- H2O (WATER; mnx:WATER), H2O, charge 0, SMILES [H]O[H]

The same reaction in each source database:
- BiGG: H2O H2O + Nicotinamide adenine dinucleotide + 3-4-Dihydroxyphenylacetate = H+ + Nicotinamide adenine dinucleotide - reduced + O2 O2 + 3 Hydroxyphenylacetic acid C8H8O3

Names: HPA monooxygenase; 4-hydroxyphenylacetate 3-monooxygenase
EC numbers: 1.14.13.3 (Transferred entry: 1.14.14.9); 1.14.14.9 (4-hydroxyphenylacetate 3-monooxygenase)
Source identifiers: BiGG 3HPAOX
MetaNetX MNXR198848
